# Polymyalgia rheumatica
KEGG disease H01606
Category: Musculoskeletal disease

Polymyalgia rheumatica (PMR) is a relatively common inflammatory rheumatic disease in people older than 50 years of age. PMR is a clinical condition defined as the presence of inflammatory pain in the limb girdles. Range of motion is decreased at the shoulder and pelvic girdles, and the neck and hip girdle may also be involved. These symptoms often persist for at least 1 month and are combined with incapacitating morning stiffness, a decline in general health, and an elevated acute-phase response. Onset of PMR symptoms may be acute or gradual. It is known that PMR patients share many pathogenetic features with giant cell arteritis (GCA). Despite the similarities in age of onset and some of the clinical manifestations, the relationship between GCA and PMR is not yet clearly established. One-third of PMR patients have systemic manifestations such as low-grade fever, malaise, and anorexia, but these are often milder than systemic symptoms in GCA patients. PMR is a benign and highly steroid-sensitive disease that should resolve fully with low-dose glucocorticoid therapy for 12-24 months, although one or two relapses may occur. The diagnosis of PMR is made primarily on clinical grounds and is bolstered by laboratory evidence of an acute-phase reaction. There is no single diagnostic test for PMR, but sets of diagnostic and classification criteria have been suggested by several groups of investigators.

## Drugs
  Prednisolone sodium phosphate
  Prednisone

## Classification
  Human diseases in ICD-11 classification > 15 Diseases of the musculoskeletal system or connective tissue > Arthropathies > Inflammatory arthropathies > FA22  Polymyalgia rheumatica

## Cross-references
  ICD-11: FA22
  MeSH: D011111

## References
  Ameer F and McNeil J. Polymyalgia rheumatica: clinical update. Aust Fam Physician 43:373-6 (2014)
  De Bandt M. Current diagnosis and treatment of polymyalgia rheumatica. Joint Bone Spine 81:203-8 (2014) doi:10.1016/j.jbspin.2013.12.010
  Nesher G. Polymyalgia rheumatica--diagnosis and classification. J Autoimmun 48-49:76-8 (2014) doi:10.1016/j.jaut.2014.01.016
